Compound: Microhelenin C
KEGG compound C09509

[Properties]
- Formula: C20H26O5
- Exact mass: 346.1780
- Mol weight: 346.42

[Classification]
- Phytochemical compounds > Terpenoids > Sesquiterpenoids (C15) > Others

[Cross-references]
- CAS: 63569-07-3
- PubChem: 11700
- ChEBI: 6927
- KNApSAcK: C00003330
- J-GLOBAL: J19.498K
